A lipid-related gene of Rattus norvegicus (LIPID MAPS Proteome Database).

GO process: ER-associated ubiquitin-dependent protein catabolic process (IEA)
GO component: endoplasmic reticulum membrane (IEA); extracellular vesicular exosome (IEA); integral component of membrane (IEA); protein complex (IEA)
Domains: Band 7 protein

This is Erlin2, ER lipid raft associated 2 (Rattus norvegicus).